# Phenindione Drug Metabolism (SMP0130913)

Organism: Homo sapiens
Category: Metabolite Pathway / Metabolic

## Proteins
Solute carrier organic anion transporter family member 1B1 (SLCO1B1, Q9Y6L6)

## Compounds and other labels in the diagram
Liver; Phenindione

## Description
Phenindione is a drug that is not metabolized by the human body as determined by current research and biotransformer analysis. Phenindione passes through the liver and is then excreted from the body mainly through the kidney.

## References
PMID 29126136, PMID 10358072, PMID 10601278, PMID 10644574